(2S)-3-sulfopropanediol dehydratase
KEGG ortholog K25255
Symbol: hpfG
EC: 4.2.1.177

Reactions catalysed:
  (2S)-2,3-Dihydroxypropane-1-sulfonate <=> 3-Oxopropane-1-sulfonate + H2O (R12762)

Pathways:
  Sulfoquinovose metabolism (map00566)

Functional classification:
  KEGG Orthology (KO) > Not Included in Pathway or Brite > Unclassified: metabolism > Enzymes with EC numbers
  Enzymes > 4. Lyases > 4.2  Carbon-oxygen lyases > 4.2.1  Hydro-lyases > 4.2.1.177  (2S)-3-sulfopropanediol dehydratase

Cross-references:
  COG: COG1882

References:
  Liu J et al. Two radical-dependent mechanisms for anaerobic degradation of the globally abundant organosulfur compound dihydroxypropanesulfonate. Proc Natl Acad Sci U S A 117:15599-15608 (2020) PMID:32571930
